# ribonuclease FAU-1
KEGG ortholog K22469
Symbol: fau-1, aubA
EC: 3.1.26.-

## Functional classification
KEGG Orthology (KO) > Brite Hierarchies > Protein families: genetic information processing > Ribosome biogenesis
Ribosome biogenesis > Prokaryotic type > rRNA processing factors

## Cross-references
COG: COG1530

## References
Kanai A et al. Expression cloning and characterization of a novel gene that encodes the RNA-binding protein FAU-1 from Pyrococcus furiosus. Biochem J 372:253-61 (2003) doi:10.1042/BJ20021968
Ikeda Y et al. An archaeal RNA binding protein, FAU-1, is a novel ribonuclease related to rRNA stability in Pyrococcus and Thermococcus. Sci Rep 7:12674 (2017) doi:10.1038/s41598-017-13062-3
Vayssieres M et al. RNase W, a conserved ribonuclease family with a novel active site. Nucleic Acids Res gkae907 (2024) doi:10.1093/nar/gkae907
